CV subunits
Mus musculus, MitoCarta3.0 (Rath et al. 2021, PMID:33174596)

Parent terms: is a Complex V

Members (21):
- Atp5pf (ATP synthase peripheral stalk subunit F6): (inner membrane)
- Atp5f1a (ATP synthase F1 subunit alpha): (inner membrane)
- Atp5mc3 (ATP synthase membrane subunit c locus 3): (inner membrane)
- Atp5f1d (ATP synthase F1 subunit delta): (inner membrane)
- Atp5mk (ATP synthase membrane subunit k): (inner membrane)
- Atp5mc2 (ATP synthase membrane subunit c locus 2): (inner membrane)
- Atp5me (ATP synthase membrane subunit e): (inner membrane)
- mt-Atp6 (ATP synthase 6, mitochondrial): (inner membrane)
- Atp5f1e (ATP synthase F1 subunit epsilon): (inner membrane)
- Atp5mg (ATP synthase membrane subunit g): (inner membrane)
- mt-Atp8 (ATP synthase 8, mitochondrial): (inner membrane)
- Atp5pb (ATP synthase peripheral stalk-membrane subunit b): (inner membrane)
- Atp5mc1 (ATP synthase membrane subunit c locus 1): (inner membrane)
- Atp5pd (ATP synthase peripheral stalk subunit d): (inner membrane)
- Atp5f1b (ATP synthase F1 subunit beta): (inner membrane)
- Atp5mj (ATP synthase membrane subunit j): (inner membrane)
- Dmac2l (distal membrane arm assembly component 2 like): (inner membrane)
- Atp5mf (ATP synthase membrane subunit f): (inner membrane)
- Atp5po (ATP synthase peripheral stalk subunit OSCP): (inner membrane)
- Atp5f1c (ATP synthase F1 subunit gamma): (inner membrane)
- Atp5if1 (ATP synthase inhibitory factor subunit 1): (matrix)
